CRP/FNR family transcriptional regulator, anaerobic regulatory protein
KEGG ortholog K21562
Symbol: flp

## Functional classification
  KEGG Orthology (KO) > Brite Hierarchies > Protein families: genetic information processing > Transcription factors
  Transcription factors > Prokaryotic type > Helix-turn-helix > CRP/FNR family

## Cross-references
  COG: COG0664

## References
  Gostick DO et al. A novel regulatory switch mediated by the FNR-like protein of Lactobacillus casei. Microbiology 144 ( Pt 3):705-17 (1998) PMID:9534240
  Gostick DO et al. Two operons that encode FNR-like proteins in Lactococcus lactis. Mol Microbiol 31:1523-35 (1999) PMID:10200970
